# Putative 3-hydroxyphenylpropionic acid transporter (mhpT, b0353, UniProt P77589)

Organism: Escherichia coli K-12 MG1655
Location: Cell inner membrane; Multi-pass membrane protein
General function: Involved in transmembrane transport
Specific function: Could be a transporter for 3-phenylpropionate (hydrocinnamic acid)

## Gene Ontology
Component: cell part; integral to membrane; intrinsic to membrane; membrane; membrane part
Function: transporter activity
Process: establishment of localization; transmembrane transport; transport

## References
PMID 9278503, PMID 15919996, PMID 16738553